Pathway figure: Nrf2 signalling pathway
Paper: The Role of Nrf2/sMAF Signalling in Retina Ageing and Retinal Diseases. Jialing Zhang, et al. Biomedicines. 2023 Jun;11(6). PMC10295080, F1
Candidate Homo sapiens genes, from OCR of the figure and alias matching: CUL3, KEAP1, GCLM, TXNRD1

Caption: Nrf2 signalling pathway. In the normal condition, the complex of Nrf2–Keap1–CUL3 is degraded via the proteasomal pathway. Upon exposure to stress, Nrf2 is dissociated from the complex and freely moves into the nucleus to form a heterodimer with sMAFs. Upon binding to MARE, it initiates the transcription of antioxidant signalling
